CTP biosynthesis via de novo pathway in Geotalea uraniireducens (strain Rf4) (Geobacter uraniireducens)

Class: Pyrimidine metabolism

Sub-pathway: CTP from UDP
Step 2 of 2: CTP synthase, gene pyrG (Gura_2979), UniProt A5G5T3, EC 6.3.4.2
  UTP + L-glutamine + ATP + H2O = CTP + L-glutamate + ADP + phosphate + 2 H(+) [RHEA:26426]
  L-glutamine + H2O = L-glutamate + NH4(+) [RHEA:15889]
  UTP + NH4(+) + ATP = CTP + ADP + phosphate + 2 H(+) [RHEA:16597]
  Regulation: Allosterically activated by GTP, when glutamine is the substrate; GTP has no effect on the reaction when ammonia is the substrate. The allosteric effector GTP functions by stabilizing the protein conformation that binds the tetrahedral intermediate(s) formed during glutamine hydrolysis. Inhibited by the product CTP, via allosteric rather than competitive inhibition.
  Function: Catalyzes the ATP-dependent amination of UTP to CTP with either L-glutamine or ammonia as the source of nitrogen. Regulates intracellular CTP levels through interactions with the four ribonucleotide triphosphates.
  Evidence for the pathway: by sequence model
